undecanoic acid
Apis mellifera, Comparative Toxicogenomics Database, MeSH C016173

Undecanoic acid results in increased activity of protein:
- HSTRPA (PMID 29445768)

Interactions in context:
- [undecanoic acid results in increased activity of HSTRPA protein] which results in increased uptake of Calcium (PMID 29445768)
